The MEP and Tetrapyrrole Pathways Collaborate in Chlorophyll Biosynthesis.Abbreviated skeletons of the pathways are shown, with steps of particular relevance to this study labeled
Arabidopsis Chlorophyll Biosynthesis: An Essential Balance between the Methylerythritol Phosphate and Tetrapyrrole Pathways. Se Kim, et al. Plant Cell. 2013 Dec;25(12):4984-4993. PMC3904000, F1

The MEP and Tetrapyrrole Pathways Collaborate in Chlorophyll Biosynthesis.Abbreviated skeletons of the pathways are shown, with steps of particular relevance to this study labeled. Note that only a subset of the intermediates and products are shown for each pathway, and dotted lines indicate several biochemical steps. Of relevance to chlorophyll synthesis, the MEP pathway generates GGPP isoprenoid and the tetrapyrrole pathway produces chlorophyllide. Chemical inhibitors used in this study are shown: FSM inhibits DXR; gabaculine (GC) inhibits glutamate semialdehyde aminotransferase (GSA-AT); and oxyfluorfen (OXF) inhibits protoporphyrinogen oxidase (PPOX). The names of proteins analyzed in this study through use of mutants are in boxes located near pathway step in which the encoded proteins work. ppi1 is the name of the mutant defective in TOC33. The figure also illustrates that exogenous phytol can be incorporated into chlorophyll after phosphorylation.[See online article for color version of this figure.]

Candidate Homo sapiens genes, from OCR of the figure and alias matching: PPOX, GC, CTSL, NLN, HCRT, MUC7, MCOLN1, ZMYND10, RNY1
